Equation: an alpha-L-fucoside + H2O = L-fucose + an alcohol
Left side:
- an alpha-L-fucoside [α-L-fucoside]: CHEBI:28349; formula C6H11O5R, charge 0; SMILES [1*]O[C@@H]1O[C@@H](C)[C@@H](O)[C@@H](O)[C@@H]1O
- H2O [water]: CHEBI:15377; formula H2O, charge 0; SMILES O
Right side:
- L-fucose [L-fucopyranose]: CHEBI:2181; formula C6H12O5, charge 0; SMILES C[C@@H]1OC(O)[C@@H](O)[C@H](O)[C@@H]1O
- an alcohol [alcohol]: CHEBI:30879; formula HOR, charge 0; SMILES *O
Reaction SMILES (left to right): [1*]O[C@@H]1O[C@@H](C)[C@@H](O)[C@@H](O)[C@@H]1O.[H]O[H]>>C[C@@H]1OC(O)[C@@H](O)[C@H](O)[C@@H]1O.*O
Status: approved, chemically balanced.

Enzymes curated in Swiss-Prot (21 proteins, 16 organisms):
- Arabidopsis thaliana (Mouse-ear cress): FUC1 (Q8GW72; physiological direction left-to-right; experimental; PMID:16516937); FUC95A (Q8L7W8; experimental; PMID:18495185); FXG1 (Q9FXE5; experimental; PMID:11788770)
- Aspergillus nidulans (strain FGSC A4 / ATCC 38163 / CBS 112.46 / NRRL 194 / M139) (Emericella nidulans): afcA (Q5AU81; experimental; PMID:16844780)
- Aspergillus niger (strain ATCC MYA-4892 / CBS 513.88 / FGSC A1513): afcA (A2R797)
- Aspergillus oryzae (strain ATCC 42149 / RIB 40) (Yellow koji mold): afcA (Q2USL3)
- Bos taurus (Bovine): FUCA1 (Q2KIM0; by sequence model)
- Branchiostoma floridae (Florida lancelet) (Amphioxus): BRAFLDRAFT_56888 (C3YWU0; by sequence model)
- Caenorhabditis elegans: W03G11.3 (P49713; by sequence model)
- Canis lupus familiaris (Dog) (Canis familiaris): FUCA1 (P48300; by sequence model)
- Dictyostelium discoideum (Social amoeba): alfA (P10901; by sequence model)
- Drosophila melanogaster (Fruit fly): Fuca (Q9VTJ4)
- Homo sapiens (Human): FUCA1 (P04066; physiological direction left-to-right; by sequence model); FUCA2 (Q9BTY2; by sequence model)
- Macaca fascicularis (Crab-eating macaque) (Cynomolgus monkey): FUCA1 (Q60HF8; by sequence model)
- Mus musculus (Mouse): Fuca2 (Q99KR8; by sequence model); Fuca1 (Q99LJ1; by sequence model)
- Oryza sativa subsp. japonica (Rice): Os04g0560400 (Q7XUR3)
- Pongo abelii (Sumatran orangutan) (Pongo pygmaeus abelii): FUCA2 (Q5RFI5; by sequence model)
- Rattus norvegicus (Rat): Fuca1 (P17164; by sequence model); Fuca2 (Q6AYS4; by sequence model)

Literature: PMID:13761578, PMID:5672520, PMID:7458

Enzyme classification: EC 3.2.1.51, alpha-L-fucosidase
Gene Ontology function: GO:0004560 alpha-L-fucosidase activity
Cross-references: MetaCyc ALPHA-L-FUCOSIDASE-RXN; KEGG R03162
Rhea entry RHEA:12288.
